OptFlux repository model iMF721: Lysine biosynthesis
Organism: an organism that the file does not name
9 reactions and 11 genes.
The model file names no subsystems; reactions are grouped by the subsystem or pathway that their identifiers have in BiGG, VMH, KEGG or MetaCyc, so a group may be only a fragment of its pathway.

1. rxn03012, EC 3.5.99.-
   L-2-Amino-6-oxopimelate → H2O + H+ + tetrahydrodipicolinate  (cytosol)
   Genes: none (spontaneous)

2. Succinyl-CoA:2,3,4,5-tetrahydropyridine-2,6-dicarboxylate, EC 2.3.1.117
   H2O + Succinyl-CoA + tetrahydrodipicolinate ⇌ CoA + N-Succinyl-L-2-amino-6-oxopimelate  (cytosol)
   Genes: (PSHAa2039) or (PSHAa0179)

3. N-Succinyl-L-2,6-diaminoheptanedioate:2-ocoglytarate, EC 2.6.1.17
   2-Oxoglutarate + N-Succinyl-L-2,6-diaminopimelate ⇌ L-Glutamate + N-Succinyl-L-2-amino-6-oxopimelate  (cytosol)
   Genes: (PSHAa0194) or (PSHAb0428)

4. 2,3,4,5-Tetrahydrodipicolinate:NADP+ oxidoreductase, EC 1.3.1.26
   NADP + tetrahydrodipicolinate ⇌ NADPH + H+ + Dihydrodipicolinate  (cytosol)
   Genes: PSHAa1227

5. N-Succinyl-LL-2,6-diaminoheptanedioate amidohydrolase, EC 3.5.1.18
   H2O + N-Succinyl-L-2,6-diaminopimelate ⇌ Succinate + LL-2,6-Diaminopimelate  (cytosol)
   Genes: PSHAa1331

6. LL-2,6-Diaminoheptanedioate 2-epimerase, EC 5.1.1.7
   LL-2,6-Diaminopimelate ⇌ meso-2,6-Diaminopimelate  (cytosol)
   Genes: PSHAa0092

7. UDP-N-acetylmuramoyl-L-alanyl-D-glutamate:meso-2,6-, EC 6.3.2.13
   ATP + meso-2,6-Diaminopimelate + UDP-N-acetylmuramoyl-L-alanyl-D-glutamate → ADP + Phosphate + H+ + UDP-N-acetylmuramoyl-L-alanyl-D-gamma-glutamyl-meso-2-6-diaminopimelate  (cytosol)
   Genes: PSHAa2509

8. UDP-N-acetylmuramoyl-L-alanyl-D-glutamyl-meso-2,6-, EC 6.3.2.15
   ATP + Ala-Ala + UDP-N-acetylmuramoyl-L-alanyl-D-gamma-glutamyl-meso-2-6-diaminopimelate → ADP + Phosphate + H+ + UDP-N-acetylmuramoyl-L-alanyl-D-glutamyl-6-carboxy-L-lysyl-D-alanyl- D-alanine  (cytosol)
   Genes: PSHAa2508

9. meso-2,6-Diaminoheptanedioate carboxy-lyase, EC 4.1.1.20
   H+ + meso-2,6-Diaminopimelate → CO2 + L-Lysine  (cytosol)
   Genes: (PSHAa0093) or (PSHAa0178)

Genes: PSHAa2509, PSHAa2508, PSHAa0093, PSHAa0178, PSHAa0092, PSHAa1331, PSHAa2039, PSHAa0179, PSHAa1227, PSHAa0194, PSHAb0428